# PdxQ regulon

Organism: Clostridium botulinum A str. ATCC 3502
Source: RegPrecise 3
Regulator type: Transcription factor
Size: 3 genes in 1 operons
Method: comparative genomics reconstruction; positions are relative to the first gene's start codon

Regulated operons:
- CBO0636-CBO0634-pdxO. Site: CTGTAT-(18)-CCGTCT-(10)-GGACGG at -176 (score 8.2). Genes: CBO0636: Predicted membrane protein; CBO0634: probable membrane protein; pdxO (CBO0633): Pyridoxamine 5'-phosphate oxidase-related, FMN-binding.

Biological process: Pyridoxine/pyridoxal homeostasis
Effector: Pyridoxal-5-phosphate
Regulator family: GntR/MocR
Regulator locus tag: CBO0640
Regulog: PdxQ - Clostridia-1
